# light-harvesting complex II chlorophyll a/b binding protein 5
KEGG ortholog K08916
Symbol: LHCB5

[Pathways]
  Photosynthesis - antenna proteins (map00196)
  Metabolic pathways (map01100)

[Functional classification]
  KEGG Orthology (KO) > Brite Hierarchies > Protein families: metabolism > Photosynthesis proteins
  Photosynthesis proteins > Antenna proteins > Light-harvesting chlorophyll-protein complex (LHC) - Plant, Green alga [OT] > LHCII

[Genes in model organisms]
  Arabidopsis thaliana (thale cress): LHCB5
  Oryza sativa japonica (Japanese rice): 4350176

[References]
  Jansson S. A guide to the Lhc genes and their relatives in Arabidopsis Trends Plant Sci 4:236-240 (1999) doi:10.1016/s1360-1385(99)01419-3
